isamoltane
Rattus norvegicus, Comparative Toxicogenomics Database, MeSH C058392

Interactions in context:
- isamoltane inhibits the reaction [eletriptan results in decreased expression of CALCA mRNA] (PMID 14715155)
- isamoltane inhibits the reaction [Sumatriptan results in decreased expression of CALCA mRNA] (PMID 14715155)
